Reaction: UDP (MNXM1102128) + isovitexin-7-O-glucosyl-2''O-rhamnoside (MNXM18776) + H(+) (MNXM1) = UDP-beta-L-rhamnose (MNXM1104675) + 7-O-(beta-D-glucosyl)isovitexin (MNXM727233)
Mass and charge balanced.
Compounds:
- UDP (MNXM1102128; chebi:58223), C9H11N2O12P2, charge -3, SMILES O=C1C=CN([C@@H]2O[C@H](COP(=O)([O-])OP(=O)([O-])[O-])[C@@H](O)[C@H]2O)C(=O)N1
- isovitexin-7-O-glucosyl-2''O-rhamnoside (MNXM18776; metacycM:CPD-10348), C33H40O19, charge 0, SMILES C[C@@H]1O[C@H](O[C@@H]2[C@@H](O)[C@H](O)[C@@H](CO)O[C@H]2C2=C(O)C3=C(C=C2O[C@@H]2O[C@H](CO)[C@@H](O)[C@H](O)[C@H]2O)OC(C2=CC=C(O)C=C2)=CC3=O)[C@H](O)[C@H](O)[C@H]1O
- H(+) (MNXM1; mnx:PROTON), H, charge 1, SMILES [H+]
- UDP-beta-L-rhamnose (MNXM1104675; chebi:83836), C15H22N2O16P2, charge -2, SMILES C[C@@H]1O[C@H](OP(=O)([O-])OP(=O)([O-])OC[C@H]2O[C@@H](N3C=CC(=O)NC3=O)[C@H](O)[C@@H]2O)[C@H](O)[C@H](O)[C@H]1O
- 7-O-(beta-D-glucosyl)isovitexin (MNXM727233; chebi:75439), C27H30O15, charge 0, SMILES O=C1C=C(C2=CC=C(O)C=C2)OC2=C1C(O)=C([C@@H]1O[C@H](CO)[C@@H](O)[C@H](O)[C@H]1O)C(O[C@@H]1O[C@H](CO)[C@@H](O)[C@H](O)[C@H]1O)=C2

The same reaction in each source database:
- MetaCyc: UDP-beta-L-rhamnose + isovitexin 7-O-glucoside => isovitexin-7-O-glucosyl-2''O-rhamnoside + UDP + H+
- ModelSEED: UDP-L-rhamnose + Saponarin = UDP + isovitexin-7-O-beta-D-glucopyrano-2''O-rhamnoside

Names: RXN-9716.c
EC numbers: 2.4.1
Source identifiers: MetaCyc RXN-9716, ModelSEED rxn25784
MetaNetX MNXR122949
